Text mining of the figure suggests these Homo sapiens genes: ARG1, MTOR, POLI, FOXP3
Text mining of the figure suggests these Mus musculus genes: Hif1a, Arg1, Mtor, Poli, Pd, Foxp3

Caption: Regulation on the suppressive nature of MDSCs by subset composition and the tumor microenvironment. Differential suppressive capacity and mechanism(s) between PMN-MDSCs and M-MDSCs influence the suppression by MDSCs as a whole population (left). In peripheral lymphoid organs where PMN-MDSCs predominate, suppression by MDSCs is mainly antigen-specific, since the activity of PMN-MDSCs depends largely on reactive oxygen species (ROS) and peroxynitrite (PNT). In tumor where the proportion of M-MDSCs increases, suppression is more potent and is both antigen-specific and non-specific, since M-MDSCs are more suppressive and mainly rely on arginase 1 (ARG1), nitric oxide (NO), and immunosuppressive cytokines. A network of cytokines, hostile physical conditions, and cells in the tumor microenvironment regulates MDSCs in multiple aspects (right). Soluble mediators derived from tumor regulate the suppressive activity of MDSCs and also drive their development. After being taken by MDSCs, the contents of tumor-derived exosomes, which act as intercellular messengers, promote the expansion and potentiate the suppressive capacity of MDSCs. Like tumor cells, MDSCs undergo metabolic reprogramming to adapt to varying surroundings. Hypoxia-inducible factor 1α (HIF-1α) induced by the mammalian target of rapamycin (mTOR) pathway enhances glycolysis and may potentiate suppression by MDSCs, whereas glycolysis has also been reported to be a negative regulator. The heightened fatty acid oxidation (FAO) is associated with upregulated ARG1 and increased NO and PNT production. Hypoxic signaling, primarily through HIF-1α, is another central regulator. HIF-1α promotes many non-immunological activities of MDSCs, including differentiation, pro-angiogenesis, and pro-metastasis. HIF-1α augments MDSC-mediated suppression by upregulating several effector molecules. The hostile conditions in the tumor milieu, such as oxidative stress, nutrient deprivation, and acidic waste accumulation, causes ER stress and induce unfolded protein response (UPR) in MDSCs. ER stress response marker C/EBP homologous protein (CHOP) regulates ARG1, superoxide, and PNT production by MDSCs. The bidirectional communication with stromal cells fine-tunes the induction, homeostasis, differentiation, and suppressive function of MDSCs. Bregs, regulator B cells; CAFs, cancer-associated fibroblasts; DCs, dendritic cells; iNOS, nitric oxide synthase; LOX-1, lectin-type oxidized LDL receptor-1; NK, natural killer; PD-L1, programmed cell death-ligand 1; Tregs, regulatory T cells.
Paper: Myeloid-Derived Suppressor Cells in Tumors: From Mechanisms to Antigen Specificity and Microenvironmental Regulation. Yuhui Yang, et al. Front Immunol. 2020;11:1371. PMC7387650, F3
Pathway figure: Regulation on the suppressive nature of MDSCs by subset composition and the tumor microenvironment
